Organism: Homo sapiens

Regulation collected from pathway and interaction resources:
Signalling regulators without a cited paper, each inhibits [this gene product]: MAX, MYC [Wang]
AR (Androgen receptor) regulates transcription of [this gene product] [HTRIdb; PMID 20610535]
FOXO1 (Forkhead box protein O1) induces transcription of [this gene product] [TFactS; PMID 19896444]
FOXO3 (Forkhead box protein O3) induces transcription of [this gene product] [TFactS; PMID 19896444]
STAT3 (Signal transducer and activator of transcription 3) represses transcription of [this gene product] [Pavlidis2021; PMID 24996057]

Intercellular roles and location: cell surface, ecm, plasma membrane transmembrane, secreted, transmembrane

Target: TMEFF2
Identifier: Q9UIK5
Protein name: Tomoregulin-2